Pathway: eIF5A hypusination
Organism: Trypanosoma brucei brucei (strain 927/4 GUTat10.1)

Class: Protein modification

Member: Deoxyhypusine synthase, gene DHSc, UniProt Q38BX0, EC 2.5.1.46
  [eIF5A protein]-L-lysine + spermidine = [eIF5A protein]-deoxyhypusine + propane-1,3-diamine [RHEA:33299] PMID:23525104
  Cofactors: NAD(+)
  Regulation: Allosterically activated by DHSp. Inhibited by spermididine analog N1-guanyl-1,7-diamineoheptane (GC7).
  Location: Membrane; Single-pass membrane protein
  Evidence for the pathway: experimental (PMID:23525104)
Member: Deoxyhypusine synthase regulatory subunit, gene DHSp, UniProt Q4GZD1
  Function: Required for the activation and stability of deoxyhypusine synthase DHSc. Required for cell growth and survival.
  Evidence for the pathway: experimental (PMID:23525104)
